Fenofibrate and pravastatin
KEGG drug D10855
Also called: Pravafenix (TN)

Properties
Component: Fenofibrate, (Pravastatin | Pravastatin sodium)

Efficacy
Antihyperlipidemic

Classification
Anatomical Therapeutic Chemical (ATC) classification > C CARDIOVASCULAR SYSTEM > C10 LIPID MODIFYING AGENTS > C10B LIPID MODIFYING AGENTS, COMBINATIONS > C10BA Combinations of various lipid modifying agents > C10BA03 Pravastatin and fenofibrate
New drug approvals in Europe [br08329.html] > European public assessment reports (EPAR) authorised medicine

Comment
ATC code: C10BA03

Cross-references
PubChem: 319902655
